Organism: Homo sapiens
Category: Metabolic

Compounds and other labels in the diagram
Adenosine diphosphate; Adenosine triphosphate; D-Glucose; Glucose 6-phosphate

Pathway: Rutas Metabólicas 2 (PW124355)